EC 2.4.1.332: 1,2-alpha-glucosylglycerol phosphorylase

Reaction catalysed:
- 2-O-(alpha-D-glucopyranosyl)glycerol + phosphate = beta-D-glucose 1-phosphate + glycerol
Other names: 2-O-alpha-D-glucopyranosylglycerol phosphorylase
Comments:
- The enzyme has been isolated from the bacterium Bacillus selenitireducens.
- In the absence of glycerol the enzyme produces alpha-D-glucopyranose and phosphate from beta-D-glucopyranose 1-phosphate.
- In this reaction the glucosyl residue is transferred to a water molecule with an inversion of the anomeric conformation.
Class: Transferases (EC 2.-.-.-) > Glycosyltransferases (EC 2.4.-.-) > Hexosyltransferases (EC 2.4.1.-)
Rhea reactions: 2-O-(alpha-D-glucopyranosyl)glycerol + phosphate = beta-D-glucose 1-phosphate + glycerol (RHEA:43060)

Swiss-Prot proteins (1 in 1 organisms):
- Bacillus selenitireducens (strain ATCC 700615 / DSM 15326 / MLS10): Bsel_2816 (D6XZ22)
